PHYKPL (Homo sapiens): relations recorded in Comparative Toxicogenomics Database
Pathway Commons computed the links between genes from records about chemicals. Many just mean that two genes share a chemical or a treatment in the cited papers.

PHYKPL has its expression controlled by NOG [PMID 27188386].
PHYKPL is affected by CH-223191 [PMID 28655636]; N(alpha)-methyl-L-tryptophan [PMID 31054353]; all-trans-retinoic acid [PMID 33167477]; aristolochic acid A [PMID 33212167]; benzo[a]pyrene [PMID 27901495, 32234424]; bisphenol A [PMID 31601247]; calcitriol [PMID 21592394]; coumestrol [PMID 19167446]; cyclosporin A [PMID 27989131]; dorsomorphin [PMID 27188386]; doxorubicin [PMID 29803840]; fulvestrant [PMID 31601247]; hydrogen peroxide [PMID 20044591]; methylmercury chloride [PMID 28001369]; paracetamol [PMID 21420995, 25704631, 33387578]; sodium arsenite [PMID 29301061, 29361514, 34032870]; testosterone [PMID 21592394]; trichostatin A [PMID 24935251]; valproic acid [PMID 23179753, 24935251, 25979313, 26272509, 27188386, 28001369].